One subsystem of OptFlux repository model iAC560, a genome-scale metabolic model of Leishmania major strain Friedlin: 39 reactions.

- 1 2 Diacylglycerol L major [cytosol] ⇌ 1 2 Diacylglycerol L major [endoplasmic_Reticulum]. 12dgr LM transport, no gene assigned.
- Arachidonyl CoA C204 CoA [cytosol] ⇌ Arachidonyl CoA C204 CoA [endoplasmic_Reticulum]. acdcoa transport, no gene assigned.
- Acyl CoA [cytosol] ⇌ Acyl CoA [endoplasmic_Reticulum]. acoa transport, no gene assigned.
- S Adenosyl L homocysteine [cytosol] ⇌ S Adenosyl L homocysteine [endoplasmic_Reticulum]. S-adenosyl-L-homocysteine reversible transport, endoplasmic reticular, no gene assigned.
- S Adenosyl L methionine [cytosol] ⇌ S Adenosyl L methionine [endoplasmic_Reticulum]. S-Adenosyl-L-methionine reversible transport, endoplasmic reticular, no gene assigned.
- AMP [cytosol] ⇌ AMP [endoplasmic_Reticulum]. amp tranpsort, no gene assigned.
- Butanoyl CoA [cytosol] ⇌ Butanoyl CoA [endoplasmic_Reticulum]. btcoa transport, no gene assigned.
- Cholesterol [cytosol] ⇌ Cholesterol [endoplasmic_Reticulum]. chsterol transport, no gene assigned.
- CO2 [cytosol] ⇌ CO2 [endoplasmic_Reticulum]. CO2 transport (diffusion), endoplasmic reticular, no gene assigned.
- CoA [cytosol] ⇌ CoA [endoplasmic_Reticulum]. Coa transport, no gene assigned.
- 7 10 13 16 Docosotetranoyl CoA n 2247 10 13 16CoA [cytosol] ⇌ 7 10 13 16 Docosotetranoyl CoA n 2247 10 13 16CoA [endoplasmic_Reticulum]. dcotcoa transport, no gene assigned.
- dGDP [cytosol] ⇌ dGDP [endoplasmic_Reticulum]. dgdp transport, no gene assigned.
- dGMP [cytosol] ⇌ dGMP [endoplasmic_Reticulum]. dgmp transport, no gene assigned.
- desmosterol [cytosol] ⇌ desmosterol [endoplasmic_Reticulum]. dsmsterol transport, no gene assigned.
- Ergosterol [endoplasmic_Reticulum] ⇌ Ergosterol [cytosol]. ergosterol endoplasmic reticular transport, no gene assigned.
- Ethanolamine phosphate [cytosol] ⇌ Ethanolamine phosphate [endoplasmic_Reticulum]. ethap transport, no gene assigned.
- Formate [cytosol] ⇌ Formate [endoplasmic_Reticulum]. for transport, no gene assigned.
- GDP D mannose [cytosol] ⇌ GDP D mannose [endoplasmic_Reticulum]. gdpman transport, no gene assigned.
- GMP [cytosol] ⇌ GMP [endoplasmic_Reticulum]. gmp transport, no gene assigned.
- H2O [cytosol] ⇌ H2O [endoplasmic_Reticulum]. H2O endoplasmic reticulum transport, no gene assigned.
- hexadecanoate n C160 [cytosol] ⇌ hexadecanoate n C160 [endoplasmic_Reticulum]. hdca transport, no gene assigned.
- Hexadecanal [cytosol] ⇌ Hexadecanal [endoplasmic_Reticulum]. hxdcal transport, no gene assigned.
- H [cytosol] ⇌ H [endoplasmic_Reticulum]. Hydrogen transport, no gene assigned.
- Inosine [cytosol] ⇌ Inosine [endoplasmic_Reticulum]. Inosine reversible transport endoplasmic reticular, no gene assigned.
- Malonyl CoA [cytosol] ⇌ Malonyl CoA [endoplasmic_Reticulum]. malcoa transport, no gene assigned.
- mannose inositol P 2 ceramide [cytosol] ⇌ mannose inositol P 2 ceramide [endoplasmic_Reticulum]. mip2c transport, no gene assigned.
- Nicotinamide adenine dinucleotide reduced [cytosol] ⇌ Nicotinamide adenine dinucleotide reduced [endoplasmic_Reticulum]. nadh transport, no gene assigned.
- NAD+ [cytosol] ⇌ NAD+ [endoplasmic_Reticulum]. nad transport, no gene assigned.
- Ammonium [cytosol] ⇌ Ammonium [endoplasmic_Reticulum]. nh4 transport, no gene assigned.
- O2 [cytosol] ⇌ O2 [endoplasmic_Reticulum]. O2 endoplamic reticulum transport, no gene assigned.
- Phosphate [cytosol] ⇌ Phosphate [endoplasmic_Reticulum]. pi transport, no gene assigned.
- Palmitoyl CoA n C160CoA [cytosol] ⇌ Palmitoyl CoA n C160CoA [endoplasmic_Reticulum]. PMTCOA transport, no gene assigned.
- phosphatidyl 1D myo inositol L major [cytosol] ⇌ phosphatidyl 1D myo inositol L major [endoplasmic_Reticulum]. phosphatidyl-1D-myo-insoitol transport, no gene assigned.
- L Serine [cytosol] ⇌ L Serine [endoplasmic_Reticulum]. Serine transport, no gene assigned.
- Sphinganine 1 phosphate [cytosol] ⇌ Sphinganine 1 phosphate [endoplasmic_Reticulum]. sph1p transport, no gene assigned.
- Squalene [cytosol] ⇌ Squalene [endoplasmic_Reticulum]. squalene endoplamic reticular transport, no gene assigned.
- Stearyl CoA n C180CoA [cytosol] ⇌ Stearyl CoA n C180CoA [endoplasmic_Reticulum]. strcoa transport, no gene assigned.
- Tetradecanoyl CoA n C140CoA [cytosol] ⇌ Tetradecanoyl CoA n C140CoA [endoplasmic_Reticulum]. tdcoa transport, no gene assigned.
- Zymosterol [cytosol] ⇌ Zymosterol [endoplasmic_Reticulum]. zymst transport, no gene assigned.

Subsystem: *Transport, Endoplasmic Reticular